Possible Homo sapiens genes, matched automatically to the figure's text: CTNNB1, APC, NEUROD1

Caption: The hypothesized mechanism by which Ex-4 reduces tau hyperphosphorylation via Wnt/β-catenin/NeuroD1 signalling in T2D models. The AD-associated tau hyperphosphorylation in the hippocampus of db/db mice, HF-diabetic mice, and HT22 cells damaged by the high glucose environment was significantly higher than that in normal control. The mechanism in the current study could describe as exendin-4 activated the GLP-1 receptor on the hippocampal membrane, leading to the activation of the cAMP-PKA pathway in the GLP-1 signalling pathway, and PKA could lead to an increase in the level of nonphosphorylated β-catenin, which activated the Wnt/β-catenin signalling. Then, the downstream factor NeuroD1 of this pathway is increased and translocated into the nucleus. NeuroD1 bound to the promoter region of the insulin-encoding gene Ins2, thereby promoting the production and secretion of insulin. The elevated insulin activates the insulin signalling pathway and inhibits the activity of GSK-3β, ultimately reducing the hyperphosphorylation of AD-associated tau proteins regulated by GSK-3β
Paper: Exendin-4 ameliorates tau hyperphosphorylation and cognitive impairment in type 2 diabetes through acting on Wnt/β-catenin/NeuroD1 pathway. Xiaonan Kang, et al. Mol Med. 2023;29(NA):118. PMC10478475, F8
Pathway figure: Hypothesized mechanism by which Ex-4 reduces tau hyperphosphorylation via Wnt/Beta-catenin/NeuroD1 signalling in T2D models
